metconazole
Chrysemys picta, Comparative Toxicogenomics Database, MeSH C000627121

Interactions in context:
- metconazole inhibits the reaction [[6-fluorotestosterone co-treated with Norgestrel] binds to and results in increased activity of AR protein] (PMID 33049310)
- metconazole binds to and results in increased activity of ESR1 protein (PMID 33049310)
